Organism: Homo sapiens

Regulation collected from pathway and interaction resources:
FOXP3 (Forkhead box protein P3) regulates transcription of [this gene product] [HTRIdb; PMID 20554955]
Binding partners, no direction known: DMAP1 [HINT, InnateDB; PMID 27153538, 33961781, 14966270]; E2F6 [HINT, HPRD, InnateDB; PMID 15536069, 23082233]; HOPX [InnateDB, Lit-BM-17; PMID 17192267]; ING3 [HINT, InnateDB; PMID 14966270, 27153538]; KAT5 [HINT, HuRI, InnateDB; PMID 27153538, 33961781, 14966270]; MRGBP [HINT, SPIKE; PMID 15647280, 16230350, 27153538, 33961781, 17145710]; RUVBL1 [HINT, SPIKE; PMID 16230350, 27153538, 33961781, 17145710]; RUVBL2 [HINT, SPIKE; PMID 16230350, 27153538, 33961781, 35271311, 17145710]; TRIM27 [HPRD, InnateDB; PMID 10976108]; VPS72 [HINT, SPIKE; PMID 15647280, 27153538, 17145710]

Intercellular roles and location: intracellular

Target: EPC1
Identifier: Q9H2F5
Protein name: Enhancer of polycomb homolog 1